A drug group

[Class]
Cardiovascular agent
DG01703  Cardiotonic
DG01698  Cardiac glycoside

The drug group described above: Digitalis cardiac glycoside
KEGG drug group DG01697

[Members]
D06881  Acetyldigitoxin (INN)
D07555  Acetyldigoxin
D03819  Digitalis (USP)
D00297  Digitoxin (JAN/USP/INN)
D00298  Digoxin (JP18/USP)  <JP/US>
D01972  Lanatoside C (JAN/INN)
D01240  Deslanoside (JP18/USP/INN)  <JP>
Metildigoxin
D09847  Metildigoxin (INN); Medigoxin (BAN)
D02587  Metildigoxin (JP18)  <JP>
D07147  Gitoformate (INN)
D02763  Actodigin (USAN/INN)
D07556  beta-Acetyldigoxin

[Comment]
ATC code: C01AA
